NiaR - Thermotogales
Thermotogales, RegPrecise 3

Biological process: NAD biosynthesis
Effector: Niacin
Regulator family: NiaR
Regulator type: Transcription factor
Regulation mode: repressor
Genomes: Thermotoga sp. RQ2 (5 genes); Thermotoga maritima MSB8 (5 genes); Thermotoga neapolitana DSM 4359 (5 genes); Thermotoga petrophila RKU-1 (5 genes); Thermosipho melanesiensis BI429 (2 genes); Thermotoga lettingae TMO (2 genes); Thermosipho africanus TCF52B (2 genes); Thermotoga naphthophila RKU-10 (4 genes)
Most common sites: TTTACAGCAGGTGTAAA, TTGACATTTGCTGTTAA, TTGACATCTGCTGTAAA

Regulated gene orthologs, most conserved first:
- niaR (NAD biosynthesis transcription regulator, HTH_11 family): 8 of 8 genomes (TRQ2_1265, TM1602, CTN_0856, Tpet_1190, Tmel_0091, Tlet_1223, THA_308, Tnap_1205)
- niaP (Niacin transporter NiaP): 7 of 8 genomes (TRQ2_1266, TM1603, CTN_0855, Tpet_1189, Tmel_0090, Tlet_1222, THA_307)
- nadB (L-aspartate oxidase (EC 1.4.3.16)): 5 of 8 genomes (TRQ2_1186, TM1643, CTN_0745, Tpet_1148, Tnap_1163)
- nadA (Quinolinate synthase A (EC 2.5.1.72)): 5 of 8 genomes (TRQ2_1185, TM1644, CTN_0744, Tpet_1147, Tnap_1162)
- nadC (Nicotinate-nucleotide carboxylatingpyrophosphorylase (EC 2.4.2.19)): 5 of 8 genomes (TRQ2_1184, TM1645, CTN_0742, Tpet_1146, Tnap_1161)
